Reaction: ceftazidime (MNXM153251) + H2O (WATER) = Substituted beta-amino acid (MNXM740674)
Not balanced or not checked.

The same reaction in each source database:
- SABIO-RK: H2O + Ceftazidime = Substituted beta-amino acid

Names: beta-lactamase
EC numbers: 3.5.2.6 (beta-lactamase)
Source identifiers: SABIO-RK 7266
MetaNetX MNXR133336
